RHEA:14693: UDP-N-acetylglucosamine--dolichyl-phosphate N-acetylglucosaminyltransferase

Enzyme classification: EC 2.4.1.153, UDP-N-acetylglucosamine--dolichyl-phosphate N-acetylglucosaminyltransferase
Equation: a di-trans,poly-cis-dolichyl phosphate + UDP-N-acetyl-alpha-D-glucosamine = an N-acetyl-alpha-D-glucosaminyl-phospho-di-trans,poly-cis-dolichol + UDP
Participants:
- a di-trans,poly-cis-dolichyl phosphate: POLYMER:19498; formula C20H35O4P(C5H8)n-1, charge (-2)(0)n-1; polymer of CHEBI:57683
- UDP-N-acetyl-alpha-D-glucosamine [UDP-N-acetyl-α-D-glucosamine(2−)]: CHEBI:57705; formula C17H25N3O17P2, charge -2; SMILES CC(=O)N[C@H]1[C@@H](OP(=O)([O-])OP(=O)([O-])OC[C@H]2O[C@@H](n3ccc(=O)[nH]c3=O)[C@H](O)[C@@H]2O)O[C@H](CO)[C@@H](O)[C@@H]1O
- an N-acetyl-alpha-D-glucosaminyl-phospho-di-trans,poly-cis-dolichol: POLYMER:19508; formula C28H49NO9P(C5H8)n-1, charge (-1)(0)n-1; polymer of CHEBI:58050
- UDP [UDP(3−)]: CHEBI:58223; formula C9H11N2O12P2, charge -3; SMILES O=c1ccn([C@@H]2O[C@H](COP(=O)([O-])OP(=O)([O-])[O-])[C@@H](O)[C@H]2O)c(=O)[nH]1
Status: approved, chemically balanced.
Gene Ontology function: GO:0004166 dolichyl-phosphate alpha-N-acetylglucosaminyltransferase activity
Cross-references: MetaCyc 2.4.1.153-RXN; KEGG R01008

Enzymes curated in Swiss-Prot (1 proteins, 1 organisms):
- Methanococcus voltae: aglK, UDP-N-acetylglucosamine--dolichyl-phosphate N-acetylglucosaminyltransferase (B3VA58; experimental; PMID:23624439)

Literature: PMID:23624439
